GalNAc5-diNAcBac-PP-undecaprenol beta-1,3-glucosyltransferase
KEGG ortholog K17250
Symbol: pglI
EC: 2.4.1.293

[Functional classification]
KEGG Orthology (KO) > Brite Hierarchies > Protein families: metabolism > Glycosyltransferases
Enzymes > 2. Transferases > 2.4  Glycosyltransferases > 2.4.1  Hexosyltransferases > 2.4.1.293  GalNAc5-diNAcBac-PP-undecaprenol beta-1,3-glucosyltransferase
Glycosyltransferases > Polysaccharide > Bacterial polysaccharide (excluding LPS)

[Cross-references]
COG: COG0463
CAZy: GT2

[References]
Kelly J et al. Biosynthesis of the N-linked glycan in Campylobacter jejuni and addition onto protein through block transfer. J Bacteriol 188:2427-34 (2006) PMID:16547029
